MNXR206177: reaction in the MetaNetX namespace

Reaction: D-glucuronate (MNXM1105765) + 4-Hydroxyphenobarbital (MNXM159175) = Phenobarbital O-Glucuronide (MNXM1560692) + H(+) (MNXM1) + H2O (WATER)
Mass and charge balanced.

The same reaction in each source database:
- VMH OH_PBL_GLC_GLCAASE: Water + Phenobarbital O-Glucuronide => D-glucuronate + P-Hydroxyphenobarbital
- VMH OH_PBL_GLC_GLCAASEe: Water + Phenobarbital O-Glucuronide => D-glucuronate + P-Hydroxyphenobarbital
- VMH OH_PBL_GLC_GLCAASEepp: Water + Phenobarbital O-Glucuronide => D-glucuronate + P-Hydroxyphenobarbital
